Target: TIMP3
Organism: Homo sapiens
Identifier: P35625
Protein name: Metalloproteinase inhibitor 3

Regulation collected from pathway and interaction resources:
1. GNRHR (Gonadotropin-releasing hormone receptor) inhibits TIMP3 [SPIKE; PMID 17201186]
2. KDR (Vascular endothelial growth factor receptor 2) acts on TIMP3 [HPRD, PhosphoPoint; PMID 12652295]
3. NFYA+NFYB+NFYC complex activates TIMP3 [SPIKE; PMID 15647281]
4. Signalling regulators without a cited paper, each activates TIMP3: ELF3, SP1, TGFB1 [Wang]
5. Signalling regulators without a cited paper, each inhibits TIMP3: TP53 [Wang]
6. JUN (Transcription factor Jun) induces transcription of TIMP3 [ExTRI, NTNU.Curated; PMID 18289921, 23078099, 9182717]
7. SP1 (Transcription factor Sp1) induces transcription of TIMP3 [ExTRI, TRRUST, DoRothEA confidence D; PMID 15468069, 17376651, 20056610]
8. AR (Androgen receptor) regulates transcription of TIMP3 [HTRIdb; PMID 20610535]
9. DNMT1 (DNA (cytosine-5)-methyltransferase 1) represses transcription of TIMP3 [IntAct, TRRUST, DoRothEA confidence A; PMID 22982189]
10. EGR1 (Early growth response protein 1) induces transcription of TIMP3 [GEREDB, PAZAR, RegNetwork, TRED, DoRothEA confidence A; PMID 12571843]
11. ELF3 (ETS-related transcription factor Elf-3) induces transcription of TIMP3 [ExTRI, TRRUST, DoRothEA confidence D; PMID 12407165]
12. FOSB+JUN complex induces transcription of TIMP3 [ExTRI, NTNU.Curated; PMID 9182717]
13. FOSB+JUNB complex induces transcription of TIMP3 [ExTRI, NTNU.Curated; PMID 9182717]
14. FOSB+JUND complex induces transcription of TIMP3 [ExTRI, NTNU.Curated; PMID 9182717]
15. FOSL1+JUN complex induces transcription of TIMP3 [ExTRI, NTNU.Curated; PMID 9182717]
16. FOSL1+JUNB complex induces transcription of TIMP3 [ExTRI, NTNU.Curated; PMID 9182717]
17. FOSL1+JUND complex induces transcription of TIMP3 [ExTRI, NTNU.Curated; PMID 9182717]
18. FOSL2+JUN complex induces transcription of TIMP3 [ExTRI, NTNU.Curated; PMID 9182717]
19. FOSL2+JUNB complex induces transcription of TIMP3 [ExTRI, NTNU.Curated; PMID 9182717]
20. FOSL2+JUND complex induces transcription of TIMP3 [ExTRI, NTNU.Curated; PMID 9182717]
21. FOS+JUN complex induces transcription of TIMP3 [ExTRI, NTNU.Curated; PMID 9182717]
22. FOS+JUNB complex induces transcription of TIMP3 [ExTRI, NTNU.Curated; PMID 9182717]
23. FOS+JUND complex induces transcription of TIMP3 [ExTRI, NTNU.Curated; PMID 9182717]
24. FOXO1 (Forkhead box protein O1) activates (majority of sources) or inhibits TIMP3 [ARACNe-GTEx, ExTRI, GEREDB, NTNU.Curated, TFactS, DoRothEA confidence A; PMID 16690806]
25. JUN complex induces transcription of TIMP3 [ExTRI, NTNU.Curated; PMID 9182717]
26. JUNB complex induces transcription of TIMP3 [ExTRI, NTNU.Curated; PMID 9182717]
27. JUNB+JUND complex induces transcription of TIMP3 [ExTRI, NTNU.Curated; PMID 9182717]
28. JUND complex induces transcription of TIMP3 [ExTRI, NTNU.Curated; PMID 9182717]
29. JUN+JUNB complex induces transcription of TIMP3 [ExTRI, NTNU.Curated; PMID 9182717]
30. JUN+JUND complex induces transcription of TIMP3 [ExTRI, NTNU.Curated; PMID 9182717]
31. PPARG (Peroxisome proliferator-activated receptor gamma) induces transcription of TIMP3 [NTNU.Curated; PMID 22472882]
32. SMAD2 (SMAD family member 2) induces transcription of TIMP3 [GEREDB, TFactS; PMID 18471442]
33. STAT3 (Signal transducer and activator of transcription 3) represses transcription of TIMP3 [ExTRI, NTNU.Curated, RegNetwork, TRED, DoRothEA confidence D; PMID 23078099]
34. hsa-miR-21 targets the mRNA of TIMP3 [miR2Disease, miRTarBase, miRecords, ncRDeathDB; PMID 18591254, 20346171, 21820586, 23504349, 24574341, 33942238, 34900532]
35. hsa-miR-181b-5p targets the mRNA of TIMP3 [miRTarBase, miRecords; PMID 20023698, 22009755, 22901205, 27383203]
36. hsa-miR-21* targets the mRNA of TIMP3 [miRTarBase, ncRDeathDB; PMID 32507001, 33942238, 18591254, 23504349]
37. hsa-miR-221 targets the mRNA of TIMP3 [miRDeathDB, miRTarBase, miRecords; PMID 19962668, 22009755, 22681957]
38. hsa-miR-222-3p targets the mRNA of TIMP3 [miRDeathDB, miRTarBase, miRecords; PMID 19962668, 22009755, 22681957]
39. hsa-miR-17-3p;hsa-miR-17* targets the mRNA of TIMP3 [miRTarBase; PMID 23990326, 28255358]
40. hsa-miR-1-3p targets the mRNA of TIMP3 [miRecords; PMID 15685193]
41. hsa-miR-103a-3p targets the mRNA of TIMP3 [miRTarBase; PMID 22783422]
42. hsa-miR-17-5p targets the mRNA of TIMP3 [miRTarBase; PMID 23990326]
43. hsa-miR-221* targets the mRNA of TIMP3 [miRDeathDB; PMID 19962668]
44. hsa-miR-222-5p targets the mRNA of TIMP3 [miRDeathDB; PMID 19962668]
45. hsa-miR-27a* targets the mRNA of TIMP3 [miRTarBase; PMID 33052608]
46. Binding partners, no direction known: MMP3 [HINT, HPRD; PMID 11827795, 19643179]

Intercellular roles and location: ecm, ecm regulator, extracellular, intracellular, secreted, secreted peptidase inhibitor